Text mining of the figure suggests these Homo sapiens genes: PLA2G15, ACSS2, ACCS, ACACA, BMS1, ACACB, ATP8A2, MTR, SMOX, PAOX, CELF3, MECR, CALCR, SLC31A1, CCDC174, DECR1, ERF, ETF1

Caption: Interaction of NO with various phytohormones in the regulation of seed germination. NO promoted the GA, JA and ethylene synthesis pathways and inhibited the ABA synthesis pathway, respectively. methionine (Met); S-adenosyl-L-methionine synthetase (SAM synthetase); S-adenosyl-methionine (S-AdoMet); 1-aminocyclopropane-1-carboxylic acid (ACC); 5′-methylthioadenosine (MTA); S-adenosyl-L-methionine methylthioadenosine-lyase (ACS), ACC oxidase (ACO); hydrogen cyanide (HCN); ethylene resistant 1 (ETR1); constitutive triple response 1 (CTR1); ETHYLENE INSENSITIVE2 (EIN2); ethylene-responsive factor (ERF); JA methylester (MeJA) and JA-isoleucine (JA-Ile); Polyamines (PAs); SAM (dcSAM); SAM decarboxylase (SAMDC); PA oxidase (PAO)
Paper: Nitric Oxide Regulates Seed Germination by Integrating Multiple Signalling Pathways. Yue Zhang, et al. Int J Mol Sci. 2023 May;24(10). PMC10219172, F4
Pathway figure: Interaction of NO with various phytohormones in the regulation of seed germination
